EC 3.2.1.52: beta-N-acetylhexosaminidase (BRENDA) (part 1 of 23)
Reaction: hydrolysis of terminal non-reducing N-acetyl-D-hexosamine residues in N-acetyl-beta-D-hexosaminides
Class: Hydrolases > Glycosylases > Glycosidases, i.e. enzymes that hydrolyse O- and S-glycosyl compounds
Synonyms: 2-acetamido-2-deoxy-beta-D-glucoside acetamidodeoxyglucohydrolase, 3-beta-N-acetylglucosaminidase, 65 kDa epididymal boar protein, At1g65600/F5I14_13, beta-acetylaminodeoxyhexosidase, beta-acetylhexosaminidase, beta-acetylhexosaminidinase, beta-D-hexosaminidase, beta-D-N-acetylhexosaminidase, Beta-GlcNAcase, beta-glucosidase, beta-HEX, beta-HexNAcase, beta-hexosaminidase, beta-hexosaminidase A, beta-hexosaminidase B, beta-hexosaminidase I, beta-hexosaminidase II, beta-N-acetyl-D-glucosaminidase, beta-N-acetyl-D-hexosaminidase, beta-N-acetyl-hexosaminidase, beta-N-acetylgalactosaminidase, beta-N-acetylglucosaminidase, Beta-N-acetylhexosaminidase, beta-N-acetylhexosaminidase A, beta-Nacetylhexosaminidase S, beta-NAHA, Beta-NAHASE, bifunctional exo-beta-glucosidase/N-acetyl-beta-glucosaminidase, BmCHI-h, BmGlcNAcase 1, BmGlcNAcase 2, BmNPV CHIA, CbsA, Chi-I, Chi-II, chitobiase, chitobiase 2, CpGV V-CHIA, dispersin B, DmHEXA, DmHEXB, DspB, EC 3.2.1.30, endo-beta-N-acetylglucosaminidase, EXC1Y, EXC2Y, exo-acting chitinase, exo-beta-D-N-acetylglucosaminidase, exo-beta-hexosaminidase, exochitinase, F3F20.4 protein, FDL, GH84C, GlcNAcase, Hex, Hex A, Hex B, Hex-1, Hex1, Hex2, Hex20, HEXDC, hEXO1, HEXO2, HEXO3, hexosaminidase, hexosaminidase A, hexosaminidase B, hexosaminidase D, hHexA, lacto-N-biosidase, lnba, lysosomal beta-hexosaminidase, More, N-acetyl-beta-D-hexosaminidase, N-acetyl-beta-glucosaminidase, N-acetyl-beta-hexosaminidase, N-acetylglucosaminidase, N-acetylhexosaminidase, NAG-68, NAG-B, NAG1, NAG2, Nag3, NagA, NAGase, NagJ, NAHA, NAHase, neutral hexosaminidase C, O-GlcNAcase, Pcb-NAHA1, Sfhex, SSO3039, StrH, zymocin alpha-subunit
MetaCyc pathways: chitin degradation II (Vibrio); chitin degradation III (Serratia); peptidoglycan recycling I; peptidoglycan recycling II
KEGG pathways: Amino sugar and nucleotide sugar metabolism; Glycosaminoglycan degradation; Glycosphingolipid biosynthesis - ganglio series; Glycosphingolipid biosynthesis - globo and isoglobo series; Various types of N-glycan biosynthesis

Protein:
- Armadillo officinalis, Mycobacterium tuberculosis variant microti, Mycolicibacterium phlei, Tremella fuciformis, Tremella fuciformis T-7, Rattus norvegicus, Patella vulgata, Trametes cinnabarina, Cupiennius salei, Homo sapiens, Mucor fragilis, Gallus gallus, Halocynthia roretzi, Oryctolagus cuniculus, Bos taurus, Trigonella foenum-graecum, Tritrichomonas suis, Trichoderma harzianum, Sus scrofa, Brassica oleracea, Bipolaris sorokiniana, Mizuhopecten yessoensis, Turbo cornutus, Lupinus luteus, Streptomyces sp., Streptomyces sp. L-13, Turbatrix aceti, Octopus vulgaris, Conidiobolus lamprauges, Aspergillus niger, Escherichia coli, Dictyostelium discoideum, Dictyostelium discoideum A3, Sclerotinia fructigena, Stachybotrys elegans, Trichomonas vaginalis, Streptomyces plicatus, Rhinella arenarum, Carica papaya, Mangifera indica, Solanum lycopersicum, Aspergillus flavipes, Aspergillus flavus, Aspergillus oryzae, Aspergillus parasiticus, Aspergillus tamarii, Penicillium oxalicum, Symbiobacterium thermophilum, Cellulomonas fimi, Mus musculus, Trichinella spiralis, Salinivibrio costicola, Salinivibrio costicola 5SM-1, Cydia pomonella granulovirus, Bombyx mori, Bombyx mori nucleopolyhedrovirus, Kluyveromyces lactis, Aspergillus oryzae CCF1066, Aggregatibacter actinomycetemcomitans, Drosophila melanogaster, Canavalia ensiformis, Palythoa caribaeorum, Aeromonas hydrophila, Aeromonas hydrophila SUWA-9, Acremonium persicinum, Acremonium persicinum CCF1850, Aspergillus awamori, Aspergillus awamori CCF763, Aspergillus flavofurcatus, Aspergillus flavofurcatus CCF3061, Aspergillus niveus, Aspergillus niveus CCF3057, Aspergillus nomiae, Aspergillus nomiae CCF3086, Aspergillus parasiticus CCF1298, Aspergillus tamarii CCF3085, Aspergillus versicolor, Aspergillus versicolor CCF2491, Fusarium oxysporum, Fusarium oxysporum CCF377, Penicillium brasilianum, Penicillium brasilianum CCF2171, Penicillium chrysogenum, Penicillium chrysogenum CCF1269, Pseudohamigera striata, Pseudohamigera striata CCF2232, Talaromyces ohiensis, Talaromyces ohiensis CCF2229, Talaromyces pittii, Talaromyces pittii CCF2277, Trichoderma harzianum CCF2687, Canavalia sp., Sotalia fluviatilis, Penicillium oxalicum CCF 3438, Penicillium oxalicum CCF 1959, Talaromyces flavus, Talaromyces flavus CCF 2573, Ostrinia furnacalis, Talaromyces flavus CCF2686, Akkermansia muciniphila, Akkermansia muciniphila DSM 22959, Bacillus sp. CH11, Medicago truncatula [Wheeler 1982, Sone 1978, Izumi 1983, Frohwein 1967, Bannister 1973, Ohtakara 1988, Mommsen 1980, Kinoshita 1988, Yamamoto 1986, Dewji 1986, Ogawa 1983, Uda 1983, Farooqui 1980, Mian 1979, Sarber 1978, Bouquelet 1978, Bouquelet 1976, Edwards 1975, Pokorny 1975, Dawson 1973, Koga 1991, Garcia-Alonso 1990, Chang 1998, Hall 1992, Geimba 1998]
- further papers [Church 1992, Sakai 1993, Pocsi 1990a, Pocsi 1990b, Den Tandt 1991, Prence 1993, Mahuran 1990, Iwamoto 1987, Kitchen 1985, Bedi 1984, Devery 1984, Ceccarini 1983, Ishikawa 1983, Jones 1980, Khar 1977, Yem 1976, Dimond 1974, Phizackerley 1974, Verpoorte 1974, Reyes 1973, Verpoorte 1972, Moon 2002, Tancini 2000, Sharma 2003, Taylor 2002]
- further papers [Sanon 2001, Mark 2001, Maier 2003, Martinez 2000, Jagadeesh 2002, Sanon 2005, Nieder 2004, Ogawa 2006, Mayer 2006, Lemieux 2006, Arfi 2006, Bruce 2006, Olszewska 2007, Aunpad 2007, Daimon 2007, Daimon 2006, Jablonowski 2007, Zeng 2007, Ettrich 2007, Ogata 2006, Tropak 2007a, Borzym-Kluczyk 2007, Massaccesi 2007, Tassi 2006, Marciniak 2006]
- further papers [Borzym-Kluczyk 2008, Popko 2007, Andersson 2006, Tropak 2007b, Manuel 2007, Cattaneo 2006, Jagadeesh 2006, Tomasiak 2008, Dowd 2007, Koo 2008, Souza 2008, Dudzik 2008, Gutternigg 2009, Amorelli 2008, Lan 2008, Loft 2009, Rountree 2009, Olszewska 2009, Kim 2009, Szajda 2008, Macauley 2005, Stubbs 2006, Li 2009, Gomes Junior 2010, Ryslava 2011]
- further papers [Chen 2011, Slamova 2010, Alteen 2016, Yang 2018, Dong 2019, Kulik 2015, Wang 2018, Shen 2018, Kurakake 2018, Tropak 2015, Wang 2023]
- 5-day old pupae; Bombyx mori [Koga 1986]
- ATCC 10261; Candida albicans [Jenkinson 1987]
- B. subtilis; Bacillus sp. (in: Bacteria) [Berkeley 1973, Ortiz 1972]
- BtGH84 complex; Bacteroides thetaiotaomicron [Scaffidi 2007]
- CH-4; Geobacillus stearothermophilus, Geobacillus stearothermophilus CH-4 [Sakai 1994]
- DYU-Too7; Aeromonas sp., Aeromonas sp. DYU-Too7 [Lien 2007]
- IFO 5748; Penicillium oxalicum [Yamamoto 1985]
- IFO 6139; Trametes cinnabarina [Ohtakara 1981]
- Jack bean; Canavalia ensiformis [Li 1970]
- L. cv. Snowdent 110; Zea mays [Oikawa 2003]
- L. var. Dongjin; Oryza sativa [Jin 2002]
- Müller; Helicella ericetorum, Helicella ericetorum Muller [Calvo 1978]
- NRRL1555(-); Phycomyces blakesleeanus, Phycomyces blakesleeanus NRRL1555(-) [Cohen 1986]
- New Zealand white rabbit; Oryctolagus cuniculus [Andersson 2005]
- P-10; Acremonium persicinum, Acremonium persicinum P-10 [Eriquez 1979]
- S. plicatus; Streptomyces sp. [Mark 1998]
- S. plicatus; ATCC 27800; Streptomyces sp. [Trimble 1982]
- S1-13; Aspergillus sp., Aspergillus sp. S1-13 [Rattanakit 2007]
- YS-1; Serratia marcescens, Serratia marcescens Ys-1 [Kurakake 2003]
- banana; Musca sp. [Jagadeesh 2002]
- barley, malted; Hordeum vulgare [Mitchell 1976]

References:
[Wheeler 1982] Wheeler, P.R.; Bharadwaj, V.P.; Gregory, D. N-Acetyl-beta-glucosaminidase, beta-glucuronidase and acid phosphatase in Mycobacterium leprae (1982), J. Gen. Microbiol., 128, 1063-1071.
[Sone 1978] Sone, Y.; Misaki, A. Purification and characterization of beta-D-mannosidase and beta-N-acetyl-D-hexosaminidase of Tremella fuciformis (1978), J. Biochem., 83, 1135-1144.
[Izumi 1983] Izumi, T.; Suzuki, K. Neutral beta-N-acetylhexosaminidases of rat brain. Purification and enzymatic and immunological characterization (1983), J. Biol. Chem., 258, 6991-6999.
[Frohwein 1967] Frohwein, Y.Z.; Gatt, S. Isolation of beta-N-acetylhexosaminidase, beta-N-acetylglucosaminidase, and beta-N-acetylgalactosaminidase from calf brain (1967), Biochemistry, 6, 2775-2782.
[Bannister 1973] Bannister, J.V.; Phizackerley, P.J.R. Purification of an N-acetylglucosaminidase from the limpet Patella vulgata L. (1973), FEBS Lett., 29, 313-317.
[Ohtakara 1988] Ohtakara, A. Chitinase and beta-N-acetylhexosaminidase from Pycnoporus cinnabarinus (1988), Methods Enzymol., 161, 462-470.
[Mommsen 1980] Mommsen, T.P. Chitinase and beta-N-acetylglucosaminidase from the digestive fluid of the spider, Cupiennius salei (1980), Biochim. Biophys. Acta, 612, 361-372.
[Kinoshita 1988] Kinoshita, K.; Taniguchi, N.; Makita, A.; Narita, M.; Oikawa, K. Purification and characterization of beta-N-acetylhexosaminidase I from human placenta (1988), J. Biochem., 104, 827-831.
[Yamamoto 1986] Yamamoto, K.; Tsuji, Y.; Matsushita, S.; Kumagai, H.; Tochikura, T. Purification and properties of beta-N-acetylhexosaminidase from Mucor fragilis grown in bovine blood (1986), Appl. Environ. Microbiol., 51, 1019-1023.
[Dewji 1986] Dewji, N.N.; De-Keyser, D.R.; Stirling, J.L. Purification and characterization of beta-N-acetylhexosaminidase I2 from human liver (1986), Biochem. J., 234, 157-162.
[Yamamoto 1985] Yamamoto, K.; Lee, K.M.; Kumagai, H.; Tochikura, T. Purification and characterization of beta-N-acetylhexosaminidase from Penicillium oxalicum (1985), Agric. Biol. Chem., 49, 611-619.
[Ogawa 1983] Ogawa, Y.; Nakamura, R.; Sato, Y. Purification of beta-N-acetylhexosaminidase from egg white abd the microsomal and lysosomal fractions of hen oviduct (1983), Agric. Biol. Chem., 47, 2085-2089.
[Uda 1983] Uda, Y.; Itoh, T. Purification and characterization of beta-N-acetylhexosaminidase from the ascidian, Halocynthia roretzi (1983), J. Biochem., 93, 847-855.
[Ohtakara 1981] Ohtakara, A.; Yoshida, M.; Murakami, M.; Izumi, T. Purification and characterization of beta-N-acetylhexosaminidase from Pycnoporus cinnabarinus (1981), Agric. Biol. Chem., 45, 239-247.
[Farooqui 1980] Farooqui, A.A.; Srivastava, P.N. Isolation of beta-N-acetylhexosaminidase from rabbit semen and its role in fertilization (1980), Biochem. J., 191, 827-834.
[Eriquez 1979] Eriquez, L.A.; Pisano, M.A. Purification and characterization of an extracellular beta-N-acetylhexosaminidase from Paecilomyces persicinus (1979), J. Bacteriol., 137, 620-626.
[Mian 1979] Mian, N.; Herries, D.G.; Cowen, D.M.; Batte, E.A. The multiple forms and kinetic properties of the N-acetyl-beta-D-hexosaminidases from colonic tumours and mucosa of rats treated with 1,2-dimethylhydrazine (1979), Biochem. J., 177, 319-330.
[Calvo 1978] Calvo, P.; Reglero, A.; Cabezas, J.A. Purification and properties of beta-N-acetylhexosaminidase from the mollusc Helicella ericetorum Muller (1978), Biochem. J., 175, 743-750.
[Sarber 1978] Sarber, R.L.; Distler, J.J.; Jourdian, G.W. beta-N-Acetylhexosaminidase from bovine testes (1978), Methods Enzymol., 50, 520-523.
[Bouquelet 1978] Bouquelet, S.; Spik, G. Properties of four molecular forms of N-acetyl-beta-D-hexosaminidase isolated from germinating seeds of fenugreek (Trigonella foenum graecum) (1978), Eur. J. Biochem., 84, 551-559.
[Bouquelet 1976] Bouquelet, S.; Spik, G. Characterization and localization of four forms of N-acetyl-beta-D-hexosaminidase from fenugreek (Trigonella foenum graecum) germinated seeds (1976), FEBS Lett., 63, 95-101.
[Edwards 1975] Edwards, R.G.; Thomas, P.; Westwood, J.H. The purification and properties of a beta-N-acetylhexosaminidase from Trichomonas foetus (1975), Biochem. J., 151, 145-148.
[Pokorny 1975] Pokorny, M.; Glaudemans, P.J. Purification of N-acetyl beta-D-hexosaminidase from bull epididymis by affinity chromatography (1975), FEBS Lett., 50, 66-69.
[Dawson 1973] Dawson, G.; Propper, R.L.; Dorfman, A. Partial purification of beta-N-acetylhexosaminidase A by affinity chromatography (1973), Biochem. Biophys. Res. Commun., 54, 1102-1110.
[Li 1970] Li, S.C.; Li, Y.T. Studies on the glycosidases of jack bean meal, III. Crystallisation and properties of beta-N-acetylhexosaminidase (1970), J. Biol. Chem., 245, 5153-5160.
[Koga 1991] Koga, K.; Iwamoto, Y.; Sakamoto, H.; Hatano, K.; Sano, M.; Kato, I. Purification and characterization of beta-N-acetylhexosaminidase from Trichoderma harzianum (1991), Agric. Biol. Chem., 55, 2817-2823.
[Mark 1998] Mark, B.L.; Wasney, G.A.; Salo, T.J.S.; Khan, A.M.; Cao, Z.; Robbins, P.W.; James, M.N.G.; Triggs-Raine, B.L. Structural and functional characterization of Streptomyces plicatus beta-N-acetylhexosaminidase by comparative molecular modeling and site-directed mutagenesis (1998), J. Biol. Chem., 273, 19618-19624.
[Garcia-Alonso 1990] Garcia-Alonso, J.; Reglero, A.; Cabezas, J.A. Purification and properties of beta-N-acetylhexosaminidase A from pig brain (1990), Int. J. Biochem., 22, 645-651.
[Chang 1998] Chang, C.T.; Young, F.P.; Chang, M.H.; Sung, H.Y. Purification and properties of beta-N-acetylhexosaminidase from cabbage (1998), Biochem. Mol. Biol. Int., 45, 371-380.
[Hall 1992] Hall, J.C.; Kochins, J.G.; Perez, F.M. Purification and characterization of N-acetyl-beta-D-hexosaminidase in different anatomical regions of the adult rat epididymis (1992), Biochem. Int., 28, 613-620.
[Geimba 1998] Geimba, M.P.; Riffel, A.; Brandelli, A. Purification and characterization of beta-N-acetylhexosaminidase from the phytopathogenic fungus Bipolaris sorokiniana (1998), J. Appl. Microbiol., 85, 708-714.
[Church 1992] Church, W.B.; Swenson, L.; James, M.N.G. Crystallization of human beta-N-acetylhexosaminidase B (1992), J. Mol. Biol., 227, 577-580.
[Sakai 1993] Sakai, T.; Nakanishi, Y.; Kato, I. Purification and characterization of beta-N-acetyl-D-hexosaminidase from the mid-gut gland of scallop (Patinopecten yessoensis) (1993), Biosci. Biotechnol. Biochem., 57, 965-968.
[Sakai 1994] Sakai, K.; Narihara, M.; Kasama, Y.; Wakayama, M.; Moriguchi, M. Purification and characterization of thermostable beta-N-acetylhexosaminidase of Bacillus stearothermophilus CH-4 isolated from chitin-containing compost (1994), Appl. Environ. Microbiol., 60, 2911-2915.
[Pocsi 1990a] Pocsi, I.; Kiss, L.; Nanasi, P. Studies on the N-acetyl-beta-D-hexosaminidase B from germinating Lupinus luteus L. seeds: I. Purification and characterization (1990), Biochim. Biophys. Acta, 1039, 110-118.
[Pocsi 1990b] Pocsi, I.; Kiss, L.; Zsoldos-Madi, V.; Pinter, I. Studies on the N-acetyl-beta-D-hexosaminidase B from germinating Lupinus luteus L. seeds: II. Mechanism and inhibition with some 2-acetamido-2-deoxyaldono(1-4)lactones (1990), Biochim. Biophys. Acta, 1039, 119-122.
[Den Tandt 1991] Den Tandt, W.R.; Scharpe, S. Characteristics of hexosaminidase A in homogenates of white blood cells using methylumbelliferyl-N-acetyl-beta-D-glucosaminide-6-sulphate as substrate (1991), Clin. Chim. Acta, 199, 231-236.
[Prence 1993] Prence, E.M.; Natowicz, M.R.; Zalewski, I. Unusual thermolability properties of leukocyte beta-hexosaminidase: Implications in screening for carriers of Tay-Sachs disease (1993), Clin. Chem., 39, 1811-1814.
[Mahuran 1990] Mahuran, D.J. Characterization of human placental beta-hexosaminidase I2: Proteolytic processing intermediates of hexosaminidase A (1990), J. Biol. Chem., 265, 6794-6799.
[Iwamoto 1987] Iwamoto, T.; Okiura, T.; Sasaki, T.; Inaoka, M. Kinds of glycosidase and properties of beta-N-acetylglucosaminidase bound to mycelia of Streptomyces sp. (1987), J. Ferment. Technol., 65, 593-596.
[Koga 1986] Koga, D.; Nakashima, M.; Matsukara, T.; Kimura, S.; Ide, A. Purification and properties of beta-N-acetyl-D-glucosaminidase from alimentary canal of the silkworm, Bombyx mori (1986), Agric. Biol. Chem., 50, 2357-2368.
[Cohen 1986] Cohen, R.J. beta-N-Acetylglucosaminidase from Phycomyces blakesleeanus (1986), Plant Sci., 43, 93-101.
[Kitchen 1985] Kitchen, B.J.; Masters, C.J. Purification and properties of bovine mammary gland N-acetyl-beta-D-glucosaminidase (1985), Biochim. Biophys. Acta, 831, 125-132.
[Bedi 1984] Bedi, G.S.; Shah, R.H.; Bahl, O.P. Studies on Turbatrix aceti beta-N-acetylglucosaminidase. 1.Purification and physicochemical characterization (1984), Arch. Biochem. Biophys., 233, 237-250.
[Devery 1984] Devery, R.; Collins, P.; Johnson, A.; Watson, G. Purification of pig gastric-mucosal N-acetyl-beta-D-glucosaminidase (1984), Biochem. Soc. Trans., 12, 460.
[Ceccarini 1983] Ceccarini, C.; D'Aniello, A.; Cacace, M.G.; Atkinson, P.H. Purification and characterization of a beta-N-acetylglucosaminidase from Octopus vulgaris. Determination of specificity by using 360-MHz 1H-NMR spectroscopy (1983), Eur. J. Biochem., 132, 469-476.
[Ishikawa 1983] Ishikawa, F.; Oishi, K.; Aida, K. Purification and immunological properties of chitin-binding hemagglutinin and beta-N-acetylglucosaminidase produced by Conidiobolus lamprauges (1983), Agric. Biol. Chem., 47, 149-151.
[Jones 1980] Jones, C.S.; Kosman, D.J. Purification, properties, kinetics, and mechanism of beta-N-acetylglucosaminidase from Aspergillus niger (1980), J. Biol. Chem., 255, 11861-11869.
[Khar 1977] Khar, A.; Anand, S.R. Studies on the glycosidases of semen. Purification and properties of beta-N-acetylglucosaminidase from bull sperm (1977), Biochim. Biophys. Acta, 483, 141-151.
[Yem 1976] Yem, D.W.; Wu, H.C. Purification and properties of beta-N-acetylglucosaminidase from Escherichia coli (1976), J. Bacteriol., 125, 324-331.
[Dimond 1974] Dimond, R.L.; Loomis, W.F. Vegetative isozyme of N-acetylglucosaminidase in Dictyostelium discoideum (1974), J. Biol. Chem., 249, 5628-5632.
[Phizackerley 1974] Phizackerley, P.J.R.; Bannister, J.V. The characterization of N-acetylglucosaminidases from the limpet Patella vulgata L. (1974), Biochim. Biophys. Acta, 362, 129-135.
[Verpoorte 1974] Verpoorte, J.A. Isolation and characterization of the major beta-N-acetyl-D-glucosaminidase from human plasma (1974), Biochemistry, 13, 793-799.
[Berkeley 1973] Berkeley, R.C.W.; Brewer, S.J.; Ortiz, J.M.; Gillespie, J.B. An exo-beta-N-acetylglucosaminidase from Bacillus subtilis B. Characterization (1973), Biochim. Biophys. Acta, 309, 157-168.
[Ortiz 1972] Ortiz, J.M.; Gillespie, J.B.; Berkeley, R.C.W. An exo-beta-N-acetylglucosaminidase from Bacillus subtilis B. Extraction and purification (1972), Biochim. Biophys. Acta, 289, 174-186.
[Reyes 1973] Reyes, F.; Byrde, R.J. Partial purification and properties of a beta-N-acetylglucosaminidase from the fungus Sclerotina fructigena (1973), Biochem. J., 131, 381-388.
[Verpoorte 1972] Verpoorte, J.A. Purification of two beta-N-acetyl-D-glucosaminidases from beef spleen (1972), J. Biol. Chem., 247, 4787-4793.
[Mitchell 1976] Mitchell, E.D.; Houston, C.W.; Latimer, S.B. Purification and properties of a beta-N-acteylaminoglucohydrolase from malted barley (1976), Phytochemistry, 15, 1869-1871.
[Trimble 1982] Trimble, R.B.; Tarentino, A.L.; Evans Aumick, G.; Maley, F. endo-beta-N-Acetylglucosaminidase L from Streptomyces plicatus (1982), Methods Enzymol., 83, 603-610.
[Jenkinson 1987] Jenkinson, H.F.; Shepherd, M.G. A mutant of Candida albicans deficient in beta-N-acetylglucosaminidase (chitobiase) (1987), J. Gen. Microbiol., 133, 2097-2106.
[Moon 2002] Moon, J.K.; Han, B.K.; Jo, D.H. Purification and characterization of a N-acetyl-beta-D-hexosaminidase from broiler serum (2002), Adv. Chitin Sci., 6, 271-272.
[Tancini 2000] Tancini, B.; Emiliani, C.; Mencarelli, S.; Cavalieri, C.; Stirling, J.L.; Orlacchio, A. Evidence for the regulation of beta-N-acetylhexosaminidase expression during pregnancy in the rat (2000), Biochim. Biophys. Acta, 1475, 184-190.
[Sharma 2003] Sharma, R.; Bukovac, S.; Callahan, J.; Mahuran, D. A single site in human beta-hexosaminidase A binds both 6-sulfate-groups on hexosamines and the sialic acid moiety of GM2 ganglioside (2003), Biochim. Biophys. Acta, 1637, 113-118.
[Taylor 2002] Taylor, G.; Jabaji-Hare, S.; Charest, P.M.; Khan, W. Purification and characterization of an extracellular exochitinase, beta-N-acetylhexosaminidase, from the fungal mycoparasite Stachybotrys elegans (2002), Can. J. Microbiol., 48, 311-319.
[Sanon 2001] Sanon, A.; Lawrence, F.; Bories, C.; Loiseau, P.M. Purification of N-acetyl-beta-D-hexosaminidase from Trichomonas vaginalis (2001), Exp. Parasitol., 97, 169-172.
[Kurakake 2003] Kurakake, M.; Goto, T.; Ashiki, K.; Suenaga, Y.; Komaki, T. Synthesis of new glycosides by transglycosylation of N-acetylhexosaminidase from Serratia marcescens YS-1 (2003), J. Agric. Food Chem., 51, 1701-1705.
[Jin 2002] Jin, Y.L.; Jo, Y.Y.; Kim, K.Y.; Shim, J.H.; Kim, Y.W.; Park, R.D. Purification and characterization of beta-N-acetylhexosaminidase from rice seeds (2002), J. Biochem. Mol. Biol., 35, 313-319.
[Mark 2001] Mark, B.L.; Vocadlo, D.J.; Knapp, S.; Triggs-Raine, B.L.; Withers, S.G.; James, M.N. Crystallographic evidence for substrate-assisted catalysis in a bacterial beta-hexosaminidase (2001), J. Biol. Chem., 276, 10330-10337.
[Maier 2003] Maier, T.; Strater, N.; Schuette, C.G.; Klingenstein, R.; Sandhoff, K.; Saenger, W. The X-ray crystal structure of human beta-hexosaminidase B provides new insights into Sandhoff disease (2003), J. Mol. Biol., 328, 669-681.
[Oikawa 2003] Oikawa, A.; Itoh, E.; Ishihara, A.; Iwamura, H. Purification and characterization of beta-N-acetylhexosaminidase from maize seedlings (2003), J. Plant Physiol., 160, 991-999.
[Martinez 2000] Martinez, M.L.; Martelotto, L.; Cabada, M.O. Purification and biological characterization of N-acetyl-beta-D-glucosaminidase from Bufo arenarum spermatozoa (2000), Mol. Reprod. Dev., 57, 194-203.
[Jagadeesh 2002] Jagadeesh, B.H.; Prabha, T.N. beta-Hexosaminidase, an enzyme from ripening bell capsicum (Capsicum annuum var variata) (2002), Phytochemistry, 61, 295-300.
[Sanon 2005] Sanon, A.; Tournaire-Arellano, C.; El Hage, S.Y.; Bories, C.; Caujolle, R.; Loiseau, P.M. N-acetyl-beta-D-hexosaminidase from Trichomonas vaginalis: substrate specificity and activity of inhibitors (2005), Biomed. Pharmacother., 59, 245-248.
[Nieder 2004] Nieder, V.; Kutzer, M.; Kren, V.; Gallego, R.G.; Kamerling, J.P.; Elling, L. Screening and characterization of beta-N-acetylhexosaminidases for the synthesis of nucleotide-activated disaccharides (2004), Enzyme Microb. Technol., 34, 407-414.
[Ogawa 2006] Ogawa, M.; Kitagawa, M.; Tanaka, H.; Ueda, K.; Watsuji, T.; Beppu, T.; Kondo, A.; Kawachi, R.; Oku, T.; Nishio, T. A beta-N-acetylhexosaminidase from Symbiobacterium thermophilum; gene cloning, overexpression, purification and characterization (2006), Enzyme Microb. Technol., 38, 457-464.
[Mayer 2006] Mayer, C.; Vocadlo, D.J.; Mah, M.; Rupitz, K.; Stoll, D.; Warren, R.A.; Withers, S.G. Characterization of a beta-N-acetylhexosaminidase and a beta-N-acetylglucosaminidase/beta-glucosidase from Cellulomonas fimi (2006), FEBS J., 273, 2929-2941.
[Andersson 2005] Andersson, S.V.; Sjoegren, E.C.; Magnusson, C.; Gierow, J.P. Sequencing, expression, and enzymatic characterization of beta-hexosaminidase in rabbit lacrimal gland and primary cultured acinar cells (2005), Glycobiology, 15, 211-220.
[Lemieux 2006] Lemieux, M.J.; Mark, B.L.; Cherney, M.M.; Withers, S.G.; Mahuran, D.J.; James, M.N. Crystallographic Structure of Human beta-Hexosaminidase A: Interpretation of Tay-Sachs Mutations and Loss of G(M2) Ganglioside Hydrolysis (2006), J. Mol. Biol., 359, 913-929.
[Arfi 2006] Arfi, A.; Zisling, R.; Richard, E.; Batista, L.; Poenaru, L.; Futerman, A.H.; Caillaud, C. Reversion of the biochemical defects in murine embryonic Sandhoff neurons using a bicistronic lentiviral vector encoding hexosaminidase alpha and beta (2006), J. Neurochem., 96, 1572-1579.
[Bruce 2006] Bruce, A.F.; Gounaris, K. Characterisation of a secreted N-acetyl-beta-hexosaminidase from Trichinella spiralis (2006), Mol. Biochem. Parasitol., 145, 84-93.
[Olszewska 2007] Olszewska, E.; Olszewski, S.; Borzym-Kluczyk, M.; Zwierz, K. Role of N-acetyl-beta-d-hexosaminidase in cholesteatoma tissue (2007), Acta Biochim. Pol., 54, 365-370.
[Aunpad 2007] Aunpad, R.; Rice, D.W.; Sedelnikova, S.; Panbangred, W. Biochemical characterisation of two forms of halo- and thermo-tolerant chitinase C of Salinivibrio costicola expressed in Escherichia coli (2007), Ann. Microbiol., 57, 249-257.
[Daimon 2007] Daimon, T.; Katsuma, S.; Kang, W.K.; Shimada, T. Functional characterization of chitinase from Cydia pomonella granulovirus (2007), Arch. Virol., 152, 1655-1664.
[Daimon 2006] Daimon, T.; Katsuma, S.; Kang, W.; Shimada, T. Comparative studies of Bombyx mori nucleopolyhedrovirus chitinase and its host ortholog, BmChi-h (2006), Biochem. Biophys. Res. Commun., 345, 825-833.
[Jablonowski 2007] Jablonowski, D.; Schaffrath, R. Zymocin, a composite chitinase and tRNase killer toxin from yeast (2007), Biochem. Soc. Trans., 35, 1533-1537.
[Lien 2007] Lien, T.S.; Yu, S.T.; Wu, S.T.; Too, J.R. Induction and purification of a thermophilic chitinase produced by Aeromonas sp. DYU-Too7 using glucosamine (2007), Biotechnol. Bioprocess Eng., 12, 610-617.
[Zeng 2007] Zeng, X.; Sun, Y.; Ye, H.; Liu, J.; Uzawa, H. Synthesis of p-nitrophenyl sulfated disaccharides with beta-D-(6-sulfo)-GlcNAc units using beta-N-acetylhexosaminidase from Aspergillus oryzae in a transglycosylation reaction (2007), Biotechnol. Lett., 29, 1105-1110.
[Ettrich 2007] Ettrich, R.; Kopecky, V.; Hofbauerova, K.; Baumruk, V.; Novak, P.; Pompach, P.; Man, P.; Plihal, O.; Kuty, M.; Kulik, N.; Sklenar, J.; Ryslava, H.; Kren, V.; Bezouska, K. Structure of the dimeric N-glycosylated form of fungal beta-N-acetylhexosaminidase revealed by computer modeling, vibrational spectroscopy, and biochemical studies (2007), BMC Struct. Biol., 7, 32.
[Ogata 2006] Ogata, M.; Zeng, X.; Usui, T.; Uzawa, H. Substrate specificity of N-acetylhexosaminidase from Aspergillus oryzae to artificial glycosyl acceptors having various substituents at the reducing ends (2006), Carbohydr. Res., 342, 23-30.
[Tropak 2007a] Tropak, M.B.; Blanchard, J.E.; Withers, S.G.; Brown, E.D.; Mahuran, D. High-throughput screening for human lysosomal beta-N-acetyl hexosaminidase inhibitors acting as pharmacological chaperones (2007), Chem. Biol., 14, 153-164.
[Borzym-Kluczyk 2007] Borzym-Kluczyk, M.; Radziejewska, I.; Olszewska, E.; Szajda, S.; Zwierz, K. Statistical evaluation of the isoform patterns of N-acetyl-beta-hexosaminidase from human renal cancer tissue separated by isoelectrofocusing (2007), Clin. Biochem., 40, 403-406.
[Massaccesi 2007] Massaccesi, L.; Lombardo, A.; Venerando, B.; Tettamanti, G.; Goi, G. Isoenzyme pattern and partial characterization of hexosaminidases in the membrane and cytosol of human erythrocytes (2007), Clin. Biochem., 40, 467-477.
[Tassi 2006] Tassi, C.; Angelini, A.; Beccari, T.; Capodicasa, E. Fluorimetric determination of activity and isoenzyme composition of N-acetyl-beta-D-hexosaminidase in seminal plasma of fertile men and infertile patients with secretory azoospermia (2006), Clin. Chem. Lab. Med., 44, 843-847.
[Marciniak 2006] Marciniak, J.; Zalewska, A.; Popko, J.; Zwierz, K. Optimization of an enzymatic method for the determination of lysosomal N-acetyl-beta-D-hexosaminidase and beta-glucuronidase in synovial fluid (2006), Clin. Chem. Lab. Med., 44, 933-937.
[Borzym-Kluczyk 2008] Borzym-Kluczyk, M.; Olszewska, E.; Radziejewska, I.; Lewszuk, A.; Zwierz, K. Isoenzymes of N-acetyl-beta-hexosaminidase in human pleomorphic adenoma and healthy salivary glands: a preliminary study (2008), Clin. Chem. Lab. Med., 46, 131-136.
[Popko 2007] Popko, J.; Marciniak, J.; Zalewska, A.; Gorska, A.; Zwierz, K.; Sierakowski, S.; Urban, M. Activity of N-acetyl-beta-hexosaminidase and its isoenzymes in serum and synovial fluid from patients with different arthropathies (2007), Clin. Exp. Rheumatol., 24, 690-693.
[Andersson 2006] Andersson, S.V.; Edman, M.C.; Bekmezian, A.; Holmberg, J.; Mircheff, A.K.; Gierow, J.P. Characterization of beta-hexosaminidase secretion in rabbit lacrimal gland (2006), Exp. Eye Res., 83, 1081-1088.
[Tropak 2007b] Tropak, M.B.; Mahuran, D. Lending a helping hand, screening chemical libraries for compounds that enhance beta-hexosaminidase A activity in GM2 gangliosidosis cells (2007), FEBS J., 274, 4951-4961.
[Manuel 2007] Manuel, S.G.; Ragunath, C.; Sait, H.B.; Izano, E.A.; Kaplan, J.B.; Ramasubbu, N. Role of active-site residues of dispersin B, a biofilm-releasing beta-hexosaminidase from a periodontal pathogen, in substrate hydrolysis (2007), FEBS J., 274, 5987-5999.
[Cattaneo 2006] Cattaneo, F.; Pasini, M.E.; Intra, J.; Matsumoto, M.; Briani, F.; Hoshi, M.; Perotti, M.E. Identification and expression analysis of Drosophila melanogaster genes encoding beta-hexosaminidases of the sperm plasma membrane (2006), Glycobiology, 16, 786-800.
[Jagadeesh 2006] Jagadeesh, B.H.; Prabha, T.N.; Srinivasan, K. Multiple forms of beta-hexosaminidase in ripening tomato (Lycopersicum esculentum L.) (2006), Indian J. Plant Physiol., 11, 13-19.
[Tomasiak 2008] Tomasiak, M.M.; Tomasiak, M.; Zietkowski, Z.; Skiepko, R.; Bodzenta-Lukaszyk, A. N-Acetyl-beta-hexosaminidase activity in asthma (2008), Int. Arch. Allergy Immunol., 146, 133-137.
[Dowd 2007] Dowd, P.F.; Johnson, E.T.; Pinkerton, T.S. Oral toxicity of beta-N-acetyl hexosaminidase to insects (2007), J. Agric. Food Chem., 55, 3421-3428.
[Rattanakit 2007] Rattanakit, N.; Yano, S.; Plikomol, A.; Wakayama, M.; Tachiki, T. Purification of Aspergillus sp. S1-13 chitinases and their role in saccharification of chitin in mash of solid-state culture with shellfish waste (2007), J. Biosci. Bioeng., 103, 535-541.
[Scaffidi 2007] Scaffidi, A.; Stubbs, K.A.; Dennis, R.J.; Taylor, E.J.; Davies, G.J.; Vocadlo, D.J.; Stick, R.V. A 1-acetamido derivative of 6-epi-valienamine: an inhibitor of a diverse group of beta-N-acetylglucosaminidases (2007), Org. Biomol. Chem., 5, 3013-3019.
[Koo 2008] Koo, I.C.; Ohol, Y.M.; Wu, P.; Morisaki, J.H.; Cox, J.S.; Brown, E.J. Role for lysosomal enzyme beta-hexosaminidase in the control of mycobacteria infection (2008), Proc. Natl. Acad. Sci. USA, 105, 710-715.
[Souza 2008] Souza, D.S.; Grossi-de-Sa, M.F.; Silva, L.P.; Franco, O.L.; Gomes-Junior, J.E.; Oliveira, G.R.; Rocha, T.L.; Magalhaes, C.P.; Marra, B.M.; Grossi-de-Sa, M.; Romano, E.; de Sa, C.M.; Kombrink, E.; Jimenez, A.V.; Abreu, L.R. Identification of a novel beta-N-acetylhexosaminidase (Pcb-NAHA1) from marine Zoanthid Palythoa caribaeorum (Cnidaria, Anthozoa, Zoanthidea) (2008), Protein Expr. Purif., 58, 61-69.
[Dudzik 2008] Dudzik, D.; Knas, M.; Gocal, M.; Borzym-Kluczyk, M.; Szajda, S.D.; Knas-Karaszewska, K.; Tomaszewski, J.; Zwierz, K. Activity of N-acetyl-beta-D-hexosaminidase (HEX) and its isoenzymes A and B in human milk during the first 3 months of breastfeeding (2008), Adv. Med. Sci., 53, 300-304.
[Gutternigg 2009] Gutternigg, M.; Rendic, D.; Voglauer, R.; Iskratsch, T.; Wilson, I.B. Mammalian cells contain a second nucleocytoplasmic hexosaminidase (2009), Biochem. J., 419, 83-90.
[Amorelli 2008] Amorelli, B.; Yang, C.; Rempel, B.; Withers, S.G.; Knapp, S. N-Acetylhexosaminidase inhibitory properties of C-1 homologated GlcNAc- and GalNAc-thiazolines (2008), Bioorg. Med. Chem. Lett., 18, 2944-2947.
[Lan 2008] Lan, X.; Zhang, X.; Kodaira, R.; Zhou, Z.; Shimosaka, M. Gene cloning, expression, and characterization of a second beta-N-acetylglucosaminidase from the chitinolytic bacterium Aeromonas hydrophila strain SUWA-9 (2008), Biosci. Biotechnol. Biochem., 72, 492-498.
[Loft 2009] Loft, K.J.; Bojarova, P.; Slamova, K.; Kren, V.; Williams, S.J. Synthesis of sulfated glucosaminides for profiling substrate specificities of sulfatases and fungal beta-N-acetylhexosaminidases (2009), ChemBioChem, 10, 565-576.
[Rountree 2009] Rountree, J.S.; Butters, T.D.; Wormald, M.R.; Boomkamp, S.D.; Dwek, R.A.; Asano, N.; Ikeda, K.; Evinson, E.L.; Nash, R.J.; Fleet, G.W. Design, synthesis, and biological evaluation of enantiomeric beta-N-acetylhexosaminidase inhibitors LABNAc and DABNAc as potential agents against Tay-Sachs and Sandhoff disease (2009), ChemMedChem, 4, 378-392.
[Olszewska 2009] Olszewska, E.; Borzym-Kluczyk, M.; Rzewnicki, I.; Rutkowska, J.; Knas, M.; Rogowski, M.; Waniewska, E.; Wielgosz, R. Hexosaminidase as a new potential marker for larynx cancer (2009), Clin. Biochem., 42, 1187-1189.
[Kim 2009] Kim, Y.K.; Kim, K.R.; Kang, D.G.; Jang, S.Y.; Kim, Y.H.; Cha, H.J. Suppression of beta-N-acetylglucosaminidase in the N-glycosylation pathway for complex glycoprotein formation in Drosophila S2 cells (2009), Glycobiology, 19, 301-308.
[Szajda 2008] Szajda, S.D.; Snarska, J.; Jankowska, A.; Puchalski, Z.; Zwierz, K. Isoenzymes A and B of N-acetyl-beta-D-hexosaminidase in serum and urine of patients with pancreatic cancer (2008), Hepatogastroenterology, 55, 695-698.
[Macauley 2005] Macauley, M.S.; Whitworth, G.E.; Debowski, A.W.; Chin, D.; Vocadlo, D.J. O-GlcNAcase uses substrate-assisted catalysis: kinetic analysis and development of highly selective mechanism-inspired inhibitors (2005), J. Biol. Chem., 280, 25313-25322.
[Stubbs 2006] Stubbs, K.A.; Zhang, N.; Vocadlo, D.J. A divergent synthesis of 2-acyl derivatives of PUGNAc yields selective inhibitors of O-GlcNAcase (2006), Org. Biomol. Chem., 4, 839-845.
[Li 2009] Li, H.; Marcelo, F.; Bello, C.; Vogel, P.; Butters, T.D.; Rauter, A.P.; Zhang, Y.; Sollogoub, M.; Bleriot, Y. Design and synthesis of acetamido tri- and tetra-hydroxyazepanes: potent and selective beta-N-acetylhexosaminidase inhibitors (2009), Bioorg. Med. Chem., 17, 5598-5604.
[Gomes Junior 2010] Gomes Junior, J.E.; Souza, D.S.; Nascimento, R.M.; Lima, A.L.; Melo, J.A.; Rocha, T.L.; Miller, R.N.; Franco, O.L.; Grossi-de-Sa, M.F.; Abreu, L.R. Purification and characterization of a liver-derived beta-N-acetylhexosaminidase from marine mammal Sotalia fluviatilis (2010), Protein J., 29, 188-194.
[Ryslava 2011] Ryslava, H.; Kalendova, A.; Doubnerova, V.; Skocdopol, P.; Kumar, V.; Kukacka, Z.; Pompach, P.; Vanek, O.; Slamova, K.; Bojarova, P.; Kulik, N.; Ettrich, R.; Kren, V.; Bezouska, K. Enzymatic characterization and molecular modeling of an evolutionarily interesting fungal beta-N-acetylhexosaminidase (2011), FEBS J., 278, 2469-2484.
[Chen 2011] Chen, L.; Chung, Y.; Chang, Y.; Chang, C. Characterisation of a ?-N-acetylhexosaminidase from a commercial papaya latex preparation (2011), Food Chem., 124, 1404-1410.
[Slamova 2010] Slamova, K.; Gazak, R.; Bojarova, P.; Kulik, N.; Ettrich, R.; Pelantova, H.; Sedmera, P.; Kren, V. 4-Deoxy-substrates for beta-N-acetylhexosaminidases: how to make use of their loose specificity (2010), Glycobiology, 20, 1002-1009.
[Alteen 2016] Alteen, M.G.; Oehler, V.; Nemcovicova, I.; Wilson, I.B.; Vocadlo, D.J.; Gloster, T.M. Mechanism of human nucleocytoplasmic hexosaminidase D (2016), Biochemistry, 55, 2735-2747 .
[Yang 2018] Yang, H.; Liu, T.; Qi, H.; Huang, Z.; Hao, Z.; Ying, J.; Yang, Q.; Qian, X. Design and synthesis of thiazolylhydrazone derivatives as inhibitors of chitinolytic N-acetyl-beta-D-hexosaminidase (2018), Bioorg. Med. Chem., 26, 5420-5426 .
[Dong 2019] Dong, L.; Shen, S.; Chen, W.; Lu, H.; Xu, D.; Jin, S.; Yang, Q.; Zhang, J. Glycosyl triazoles as novel insect beta-N-acetylhexosaminidase OfHex1 inhibitors Design, synthesis, molecular docking and MD simulations (2019), Bioorg. Med. Chem., 27, 2315-2322 .
[Kulik 2015] Kulik, N.; Slamova, K.; Ettrich, R.; Kren, V. Computational study of beta-N-acetylhexosaminidase from Talaromyces flavus, a glycosidase with high substrate flexibility (2015), BMC Bioinformatics, 16, 28 .
[Wang 2018] Wang, M.; Zhang, X.Y.; Guo, R.R.; Cai, Z.P.; Hu, X.C.; Chen, H.; Wei, S.; Voglmeir, J.; Liu, L. Cloning, purification and biochemical characterization of two beta-N-acetylhexosaminidases from the mucin-degrading gut bacterium Akkermansia muciniphila (2018), Carbohydr. Res., 457, 1-7 .
[Shen 2018] Shen, S.; Chen, W.; Dong, L.; Yang, Q.; Lu, H.; Zhang, J. Design and synthesis of naphthalimide group-bearing thioglycosides as novel beta-N-acetylhexosaminidases inhibitors (2018), J. Enzyme Inhib. Med. Chem., 33, 445-452 .
[Kurakake 2018] Kurakake, M.; Amai, Y.; Konishi, M.; Ikehira, K. Characteristics of an beta-N-acetylhexosaminidase from Bacillus sp. CH11, including its transglycosylation activity (2018), J. Food Sci., 83, 1208-1214 .
[Tropak 2015] Tropak, M.B.; Zhang, J.; Yonekawa, S.; Rigat, B.A.; Aulakh, V.S.; Smith, M.R.; Hwang, H.J.; Ciufolini, M.A.; Mahuran, D.J. Pyrimethamine derivatives insight into binding mechanism and improved enhancement of mutant beta-N-acetylhexosaminidase activity (2015), J. Med. Chem., 58, 4483-4493 .
[Wang 2023] Wang, Y.H.; Liu, W.; Cheng, J.; Li, R.J.; Wen, J.; Mysore, K.S.; Xie, Z.P.; Reinhardt, D.; Staehelin, C. An extracellular beta-N-acetylhexosaminidase of Medicago truncatula hydrolyzes chitooligosaccharides and is involved in arbuscular mycorrhizal symbiosis but not required for nodulation (2023), New Phytol., 239, 1954-1973.